Isoetharine
Canis lupus familiaris, Comparative Toxicogenomics Database, MeSH D007528

Effects on cell and tissue processes:
- Isoetharine results in increased regulation of heart rate, in Cardiovascular System (PMID 5136459)
